The role of carnitine in the transport of mitochondrial long-chain fatty acid oxidation
Primary Carnitine Deficiency and Cardiomyopathy. Lijun Fu, et al. Korean Circ J. 2013 Dec;43(12):785-792. PMC3875693, F1

The role of carnitine in the transport of mitochondrial long-chain fatty acid oxidation. Carnitine is actively transported via OCTN2 into the cytoplasm and forms ester bonds with long chain carboxylic acids by the action of carnitine palmitoyl transferase I (CPT I), located in the inner aspect of the outer mitochondrial membrane. Acylcarnitine is then translocated across the inner mitochondrial membrane by the carnitine acylcarnitine translocase (CACT) and cleaved by CPT II in the inner aspect of the inner mitochondrial membrane. Carnitine is released in the mitochondrial matrix and then return to the cytoplasm for another cycle, while the fatty acids are conjugated back to coenzyme A in the mitochondrial matrix and then enter the pathway of β-oxidation and ketone synthesis. FATP: fatty acid transport protein.

Automatic matches of the figure's words to Homo sapiens gene names (unchecked): CPT2
